MTHFD2 (Homo sapiens): relations recorded in Recon X
These relations were computed from reaction records, so a cited paper may support only one of the underlying steps.

MTHFD2 catalyses a step that follows the step catalysed by AMT [PMID 6469978, 8218174, 12937168, 15355973, 21163947, 24733394]; DLD [PMID 8218174, 12937168, 15355973]; GCSH [PMID 8218174, 12937168, 15355973]; GLDC [PMID 8218174, 12937168, 15355973]; MTHFD1 [PMID 1881876, 8218174, 12937168, 18804703]; MTHFD1L [PMID 8218174, 12937168, 16171773, 18804703]; PIPOX [PMID 8218174, 10444331, 12937168]; RRM1 [PMID 8218174, 8522195, 12207015, 12764149, 12937168]; RRM2 [PMID 8218174, 8522195, 12207015, 12764149, 12937168]; RRM2B [PMID 8218174, 8522195, 12207015, 12764149, 12937168]; SARDH [PMID 8218174, 10444331, 12937168]; SHMT2 [PMID 8218174, 8505317, 8611185, 8999870, 9038835, 12937168 and 1 more].
MTHFD2 catalyses a step that precedes the step catalysed by FPGS [PMID 10777604, 12937168]; MTHFD1 [PMID 1881876, 8218174, 12937168, 18804703]; MTHFD1L [PMID 8218174, 12937168]; SHMT2 [PMID 8218174, 8505317, 8611185, 9038835, 12937168].
MTHFD2 controls consumption of (6R)-5,10-methenyltetrahydrofolate [PMID 8218174, 12937168, 21163947, 24733394]; (6R)-5,10-methylenetetrahydrofolate(2-) [PMID 8218174, 12937168]; 10-formyltetrahydrofolate(2-) [PMID 12937168].
MTHFD2 controls production of (6R)-5,10-methenyltetrahydrofolate [PMID 8218174, 12937168, 21163947, 24733394]; (6R)-5,10-methylenetetrahydrofolate(2-) [PMID 8218174, 12937168]; 10-formyltetrahydrofolate(2-) [PMID 8218174, 12937168, 21163947, 24733394].